SLC43A3
Organism: Homo sapiens
Identifier: Q8NBI5
Protein name: Equilibrative nucleobase transporter 1

Regulation collected from pathway and interaction resources:
AR (Androgen receptor) regulates transcription of SLC43A3 [HTRIdb; PMID 20610535]

Intercellular roles and location: cell surface, intracellular, plasma membrane, receptor, transmembrane, transporter